beta-1,4-galactosyltransferase 5
KEGG ortholog K09905
Symbol: B4GALT5
EC: 2.4.1.274, 2.4.1.-

Reactions catalysed:
* Glucosylceramide + UDP-alpha-D-galactose <=> Lactosylceramide + UDP (R03354)
* UDP-D-galactose + G00025 <=> UDP + G11136 (R07617)
* UDP-D-galactose + G00031 <=> UDP + G00032 (R07628)

Pathways:
* Mucin type O-glycan biosynthesis (map00512)
* Sphingolipid metabolism (map00600)
* Metabolic pathways (map01100)

Modules:
* Lactosylceramide biosynthesis (M00066)

Functional classification:
* KEGG Orthology (KO) > Brite Hierarchies > Protein families: metabolism > Glycosyltransferases
* Enzymes > 2. Transferases > 2.4  Glycosyltransferases > 2.4.1  Hexosyltransferases > 2.4.1.274  glucosylceramide beta-1,4-galactosyltransferase
* Glycosyltransferases > Glycolipid biosynthesis > Glycosphingolipid
* Glycosyltransferases > Glycan extension > Type 2 chain/Poly-N-acetyllactosamine
* Glycosyltransferase reactions [br08203.html] > Galactosyltransferase reactions

Genes in model organisms:
* Homo sapiens (human): B4GALT5
* Mus musculus (house mouse): B4galt5
* Rattus norvegicus (rat): B4galt5
* Danio rerio (zebrafish): b4galt5

Cross-references:
* GO: 0008489
* CAZy: GT7

References:
* Yamaji T and Hanada K. Establishment of HeLa cell mutants deficient in sphingolipid-related genes using TALENs. PLoS One 9:e88124 (2014) doi:10.1371/journal.pone.0088124
